Olfr1019 (MGI:MGI:3030853)
GO-CAM causal activity model. Organism: Mus musculus.

Annotated activities:
- Or5ar1 acts causally upstream of or within G protein-coupled receptor signaling pathway [sequence alignment: PMID 14611657]
- Or5ar1 acts causally upstream of or within sensory perception of smell [sequence alignment: PMID 14611657]
- Or5ar1 has olfactory receptor activity [sequence alignment: PMID 14611657]
Other statements:
- Or5ar1 (located in membrane) [sequence alignment: PMID 14611657]